Kinetic measurements of one enzymatic reaction
Escherichia coli: phosphoribosylformylglycinamidine cyclo-ligase (EC 6.3.3.1), purM (P08178). Source: Purification and characterization of aminoimidazole ribonucleotide synthetase from Escherichia coli (PMID 3530323).
  forward direction; cofactor K+, Mg2+; recombinant; 37 °C; concentration(Mg2+) 0 to 0.02 M, concentration(K+) 0.15 M, Km(Mg2+) 0.0003 M, concentration(ATP) 0.0016 M, concentration(2-(Formamido)-N1-(5'-phosphoribosyl)acetamidine) 8e-05 M
  forward direction; cofactor K+, Mg2+; recombinant; 37 °C; Km(K+) 0.096 M, concentration(2-(Formamido)-N1-(5'-phosphoribosyl)acetamidine) 8e-05 M, concentration(ATP) 0.0016 M, concentration(Mg2+) 0.02 M, concentration(K+) 0 to 0.2 M
  forward direction; cofactor Mg2+, K+; rate law Sequential; recombinant; 37 °C; Km(ATP) 6.5e-05 M, Km(2-(Formamido)-N1-(5'-phosphoribosyl)acetamidine) 2.7e-05 M, Vmax 5.833e-05 mol s^-1 g^-1, concentration(Mg2+) 0.02 M, concentration(K+) 0.15 M
  forward direction; cofactor K+, Mg2+; rate law Competitive product inhibition; recombinant; 37 °C; Km(ATP) 6.5e-05 M, concentration(2-(Formamido)-N1-(5'-phosphoribosyl)acetamidine) 2.8e-05 M, Ki(ADP) 1.1e-05 ± 1.8e-06 M, Vmax 5.833e-05 mol s^-1 g^-1, concentration(K+) 0.15 M, concentration(Mg2+) 0.02 M
  forward direction; cofactor Mg2+, K+; rate law Noncompetitive product inhibition; recombinant; 37 °C; concentration(ATP) 3e-05 M, concentration(K+) 0.15 M, Km(2-(Formamido)-N1-(5'-phosphoribosyl)acetamidine) 2.7e-05 M, concentration(Mg2+) 0.02 M, Vmax 5.833e-05 mol s^-1 g^-1, Ki(ADP) 1.65e-05 ± 3.3e-06 M, Ki(ADP) 6.9e-06 ± 6e-07 M
  forward direction; cofactor K+, Mg2+; rate law Noncompetitive product inhibition; recombinant; 37 °C; Vmax 5.833e-05 mol s^-1 g^-1, Ki(Aminoimidazole ribotide) 4.04e-05 ± 8.3e-06 M, Km(ATP) 6.5e-05 M, concentration(Mg2+) 0.02 M, concentration(2-(Formamido)-N1-(5'-phosphoribosyl)acetamidine) 2.5e-05 M, Ki(Aminoimidazole ribotide) 0.000119 ± 0.00023 M, concentration(K+) 0.15 M
  forward direction; cofactor K+, Mg2+; rate law Noncompetitive product inhibition; recombinant; 37 °C; concentration(Mg2+) 0.02 M, Ki(Aminoimidazole ribotide) 6.47e-05 ± 5.7e-06 M, Ki(Aminoimidazole ribotide) 6.54e-05 ± 3.1e-06 M, Vmax 5.833e-05 mol s^-1 g^-1, Km(2-(Formamido)-N1-(5'-phosphoribosyl)acetamidine) 2.7e-05 M, concentration(ATP) 4.3e-05 M, concentration(K+) 0.15 M
  forward direction; cofactor Mg2+, K+; rate law Noncompetitive product inhibition; recombinant; 37 °C; Vmax 5.833e-05 mol s^-1 g^-1, Ki(Phosphate) 0.062 ± 0.014 M, concentration(Mg2+) 0.02 M, Km(ATP) 6.5e-05 M, concentration(K+) 0.15 M, concentration(2-(Formamido)-N1-(5'-phosphoribosyl)acetamidine) 3e-05 M, Ki(Phosphate) 0.176 ± 0.039 M
  forward direction; cofactor Mg2+, K+; rate law Noncompetitive product inhibition; recombinant; 37 °C; Km(2-(Formamido)-N1-(5'-phosphoribosyl)acetamidine) 2.7e-05 M, concentration(Mg2+) 0.02 M, concentration(ATP) 4e-05 M, Ki(Phosphate) 0.118 ± 0.026 M, Vmax 5.833e-05 mol s^-1 g^-1, concentration(K+) 0.15 M, Ki(Phosphate) 0.0545 ± 0.0046 M

Reaction: ATP + 2-(Formamido)-N1-(5'-phosphoribosyl)acetamidine <-> ADP + Phosphate + Aminoimidazole ribotide (SABIO-RK)
Pathways: Biosynthesis of secondary metabolites; Metabolic pathways; Purine metabolism
KEGG Reaction: R04208